PDCD6: innate immunity interactions
Curated in InnateDB. Organism: Homo sapiens.

ANXA11 interacts with PDCD6 (physical association). two hybrid, PMID 25416956